Organism: Chlamydia trachomatis serovar L2 (strain ATCC VR-902B / DSM 19102 / 434/Bu)

Sub-pathway: chorismate from D-erythrose 4-phosphate and phosphoenolpyruvate
Step 2 of 7: 3-dehydroquinate synthase, gene aroB (CTL0623), UniProt B0B7T8, EC 4.2.3.4
  7-phospho-2-dehydro-3-deoxy-D-arabino-heptonate = 3-dehydroquinate + phosphate [RHEA:21968]
  Cofactors: NAD(+), Co(2+), Zn(2+)
  Location: Cytoplasm
  Evidence for the pathway: by similarity
Step 6 of 7: 3-phosphoshikimate 1-carboxyvinyltransferase, gene aroA (CTL0620), UniProt B0B7T5, EC 2.5.1.19
  3-phosphoshikimate + phosphoenolpyruvate => 5-O-(1-carboxyvinyl)-3-phosphoshikimate + phosphate [RHEA:21256]
  Location: Cytoplasm
  Function: Catalyzes the transfer of the enolpyruvyl moiety of phosphoenolpyruvate (PEP) to the 5-hydroxyl of shikimate-3-phosphate (S3P) to produce enolpyruvyl shikimate-3-phosphate and inorganic phosphate.
  Evidence for the pathway: by sequence model
Step 7 of 7: Chorismate synthase, gene aroC (CTL0622), UniProt B0B7T7, EC 4.2.3.5
  5-O-(1-carboxyvinyl)-3-phosphoshikimate = chorismate + phosphate [RHEA:21020]
  Cofactors: FMNH2
  Evidence for the pathway: by sequence model

Pathway: chorismate biosynthesis (metabolic intermediate biosynthesis) in Chlamydia trachomatis serovar L2 (strain ATCC VR-902B / DSM 19102 / 434/Bu).
